Curated chemical-gene interactions, Comparative Toxicogenomics Database
Organism: Rattus norvegicus

Effects on cell and tissue processes:
- the compound results in increased membrane lipid catabolic process, in Erythrocytes, Cell Membrane (PMID 1454754)

Compound: lipoamide (MeSH C013091)
